fucose degradation locus of Streptococcus pneumoniae (PUL0246)
============================================================

Experimentally studied polysaccharide utilization locus (dbCAN-PUL).
Substrate: fucose
Direction: degradation
Organism: Streptococcus pneumoniae
Genome: AAZZ01000003.1, 96120-112614
Loci: CGSSp3BS71_10393-CGSSp3BS71_10443
Evidence: enzyme activity assay, gene deletion mutant and growth assay, Western Blot
PMID: 24333485
CAZyme families: CBM51|CBM51|GH98,GH29,GH36
Paper: Structural and functional analysis of fucose-processing enzymes from Streptococcus pneumoniae. 24333485, J Mol Biol. 2014 Apr 3;426(7):1469-82. doi: 10.1016/j.jmb.2013.12.006. Epub 2013 Dec 12.

Fucose metabolism pathways are present in many bacterial species and typically contain the central fucose-processing enzymes fucose isomerase (FcsI), fuculose kinase (FcsK), and fuculose-1-phosphate aldolase (FcsA). Fucose initially undergoes isomerization by FcsI producing fuculose, which is then phosphorylated by FcsK. FcsA cleaves the fuculose-1-phosphate product into lactaldehyde and dihydroxyacetone phosphate, which can be incorporated into central metabolism allowing the bacterium to use fucose as an energy source. Streptococcus pneumoniae has fucose-processing operons containing homologs of FcsI, FcsK, and FcsA; however, this bacterium appears unable to utilize fucose as an energy source. To investigate this contradiction, we performed biochemical and structural studies of the S. pneumoniae fucose-processing enzymes SpFcsI, SpFcsK, and SpFcsA. These enzymes are demonstrated to act in a sequential manner to ultimately produce dihydroxyacetone phosphate and have structural features entirely consistent with their observed biochemical activities. Analogous to the regulation of the Escherichia coli fucose utilization operon, fuculose-1-phosphate appears to act as an inducing molecule for activation of the S. pneumoniae fucose operon. Despite our evidence that S. pneumoniae appears to have the appropriate regulatory and biochemical machinery for fucose metabolism, we confirmed the inability of the S. pneumoniae TIGR4 strain to grow on fucose or on the H-disaccharide, which is the probable substrate of the transporter for the pathway. On the basis of these observations, we postulate that the S. pneumoniae fucose-processing pathway has a non-metabolic role in the interaction of this bacterium with its human host.

Genes in order:

CGSSp3BS71_10393, 1-1767 (-): L-fucose isomerase
CGSSp3BS71_10398, 1780-2508 (-): L-fuculose phosphate aldolase
CGSSp3BS71_10403, 2523-5540 (-): CAZyme, CBM51 + CBM51 + GH98
CGSSp3BS71_10408, 5551-7767 (-): CAZyme, GH36
CGSSp3BS71_10413, 8007-9659 (-): CAZyme, GH36
CGSSp3BS71_10418, 9665-10972 (-): CAZyme, GH29
CGSSp3BS71_10423, 10982-11827 (-): transporter, TC 3.A.1.1.47
CGSSp3BS71_10428, 11824-12753 (-): transporter, TC 3.A.1.1.47
CGSSp3BS71_10433, 12840-14132 (-): transporter, TC 3.A.1.1.47
CGSSp3BS71_10438, 14161-15564 (-): L-fuculose kinase FucK, putative
CGSSp3BS71_10443, 15740-16495 (+): transcription factor, HTH_DeoR,DBD-SUPERFAMILY + 0043758